Diagram showing the relationships among the regulatory factors governing srf transcription initiation
Altered srf Expression in Bacillus subtilis Resulting from Changes in Culture pH Is Dependent on the Spo0K Oligopeptide Permease and the ComQX System of Extracellular Control. W. Mark Cosby, et al. J Bacteriol. 1998 Mar;180(6):1438-1445. PMC107042, F1

Diagram showing the relationships among the regulatory factors governing srf transcription initiation. The srf operon as well as the regions of the srf genes encoding the amino-acid-activating modules of the peptide synthesis enzyme surfactin synthetase is shown. The comS gene, encoding the regulator of competence development, lies within the srfB gene of srf. Two pheromone-dependent pathways are shown. One pathway requires the ComX peptide which is processed by ComQ and which activates srf transcription through its interaction with ComP. ComP activates ComA by donating a phosphate, but it might also exert negative control by dephosphorylating ComA in the absence of ComX (see Discussion). The pheromone CSF activates srf transcription by inhibiting the ComA-phosphate phosphatase RapC. Import of processed, active CSF [CSF(act.)] requires the oligopeptide permease Spo0K. The inactive form of CSF [CSF(inact.)] is encoded by phrC, transcription of which requires the ςH form of RNA polymerase. ςH is encoded by spo0H, the transcription of which is regulated by Spo0A. Spo0A represses the abrB gene, which encodes a negative regulator of spo0H transcription. Cyto. Mem., cytoplasmic membrane.

Text mining of the figure suggests these Homo sapiens genes: COMP, COMA, SRF, DLEU1
